RAFFAELE_EXP.1_6H_MYB30OX/WT_UP
Arabidopsis thaliana, PlantGSEA

Significantly induced-regulated in 6h / Exp. 1 upon inoculated MYB30ox compared to inoculated wild-type (Table S1 PubmedID:18326828)

Collection: Literature

Genes (149):
- AT5G63680 (Pyruvate kinase family protein)
- EXL4
- AT5G53110 (RING/U-box superfamily protein)
- AT5G46230 (hypothetical protein (Protein of unknown function, DUF538))
- KCS1 (3-ketoacyl-CoA synthase 1)
- PCR2 (PLANT CADMIUM RESISTANCE 2)
- PBD2 (20S proteasome beta subunit D2)
- OPR3 (oxophytodienoate-reductase 3)
- AT1G04770 (Tetratricopeptide repeat (TPR)-like superfamily protein)
- AT1G43910 (P-loop containing nucleoside triphosphate hydrolases superfamily protein)
- AT5G52810 (NAD(P)-binding Rossmann-fold superfamily protein)
- MSRB7 (methionine sulfoxide reductase B7)
- LOX3 (lipoxygenase 3)
- AT1G35180 (TRAM, LAG1 and CLN8 (TLC) lipid-sensing domain containing protein)
- NIMIN1 (NIM1-interacting 1)
- SIP1A (small and basic intrinsic protein 1A)
- AT4G28400 (Protein phosphatase 2C family protein)
- LCAT3 (lecithin:cholesterol acyltransferase 3)
- AT1G23850 (uncharacterized protein)
- AT5G06750 (Protein phosphatase 2C family protein)
- DUR3 (urea-proton symporter DEGRADATION OF UREA 3 (DUR3))
- AT4G16260 (Glycosyl hydrolase superfamily protein)
- AT3G13310 (Chaperone DnaJ-domain superfamily protein)
- AT1G03040 (basic helix-loop-helix (bHLH) DNA-binding superfamily protein)
- AT3G22160 (VQ motif-containing protein)
- GPX2 (glutathione peroxidase 2)
- DFL2 (Auxin-responsive GH3 family protein)
- AT1G02360 (Chitinase family protein)
- AT1G68620 (alpha/beta-Hydrolases superfamily protein)
- AT3G50900 (uncharacterized protein)
- AOC1 (allene oxide cyclase 1)
- AT1G13470 (hypothetical protein (DUF1262))
- MSRB9 (methionine sulfoxide reductase B9)
- CYP71A13 (cytochrome P450 family 71 polypeptide)
- SULTR1;2 (sulfate transporter 1;2)
- AT4G03450 (Ankyrin repeat family protein)
- cwINV6 (6-&1-fructan exohydrolase)
- AT1G51890 (Leucine-rich repeat protein kinase family protein)
- CHI (chitinase)
- CYP86A2 (cytochrome P450, family 86, subfamily A, polypeptide 2)
- ABCB14 (P-glycoprotein 14)
- GLP5 (germin-like protein 5)
- VSR7 (VACUOLAR SORTING RECEPTOR 7)
- AT1G65690 (Late embryogenesis abundant (LEA) hydroxyproline-rich glycoprotein family)
- AT5G10760 (Eukaryotic aspartyl protease family protein)
- PPI1 (proton pump interactor 1)
- GPT2 (glucose-6-phosphate/phosphate translocator 2)
- KCS20 (3-ketoacyl-CoA synthase 20)
- FAS4 (RNA helicase family protein)
- AT4G30470 (NAD(P)-binding Rossmann-fold superfamily protein)
- AT2G17500 (Auxin efflux carrier family protein)
- AT4G25830 (Uncharacterized protein family (UPF0497))
- KCS3 (3-ketoacyl-CoA synthase 3)
- AT5G67340 (ARM repeat superfamily protein)
- TAT3 (tyrosine aminotransferase 3)
- NAC047 (NAC domain containing protein 47)
- AT3G13950 (ankyrin)
- PLDBETA2 (phospholipase D beta 2)
- XGD1 (xylogalacturonan deficient 1)
- ALDH2C4 (aldehyde dehydrogenase 2C4)
- AT2G04400 (Aldolase-type TIM barrel family protein)
- AT5G12420 (O-acyltransferase (WSD1-like) family protein)
- PAL2 (phenylalanine ammonia-lyase 2)
- CLH1 (chlorophyllase 1)
- ZIP11 (zinc transporter 11 precursor)
- GCL1 (GCR2-like 1)
- NST-K1 (nucleotide sugar transporter-KT 1)
- AT3G57460 (catalytic/ metal ion binding / metalloendopeptidase/ zinc ion binding protein)
- AIR12 (auxin-induced in root cultures-like protein)
- PR5 (pathogenesis-related protein 5)
- AT1G77370 (Glutaredoxin family protein)
- PHF1 (phosphate transporter traffic facilitator1)
- PK1B (protein kinase 1B)
- PA200 (proteasome activating protein 200)
- PAP17 (purple acid phosphatase 17)
- LTPG1 (glycosylphosphatidylinositol-anchored lipid protein transfer 1)
- CER10 (3-oxo-5-alpha-steroid 4-dehydrogenase family protein)
- ATMG01200
- AT3G18250 (Putative membrane lipoprotein)
- NAC053 (NAC domain containing protein 53)
- AT2G21520 (Sec14p-like phosphatidylinositol transfer family protein)
- ATDAD1 (Defender against death (DAD family) protein)
- EDA9 (D-3-phosphoglycerate dehydrogenase)
- AT1G11100 (SNF2 domain-containing protein / helicase domain-containing protein / zinc finger protein-like protein)
- CER3 (Fatty acid hydroxylase superfamily)
- PS2
- KCR1 (beta-ketoacyl reductase 1)
- CAD9 (cinnamyl alcohol dehydrogenase 9)
- AT2G41380 (S-adenosyl-L-methionine-dependent methyltransferases superfamily protein)
- SS2 (strictosidine synthase 2)
- AT2G26440 (Plant invertase/pectin methylesterase inhibitor superfamily)
- LOX2 (lipoxygenase 2)
- AT1G78210 (alpha/beta-Hydrolases superfamily protein)
- JR1 (Mannose-binding lectin superfamily protein)
- PLL4 (poltergeist like 4)
- CHX16 (cation/H+ exchanger 16)
- CRF11 (Integrase-type DNA-binding superfamily protein)
- AT3G55470 (Calcium-dependent lipid-binding (CaLB domain) family protein)
- AT3G03990 (alpha/beta-Hydrolases superfamily protein)
- ZCF37 (ZCF37)
- AT3G47540 (Chitinase family protein)
- GPAT4 (glycerol-3-phosphate acyltransferase 4)
- NSF (AAA-type ATPase family protein)
- UGT73B1 (UDP-glucosyl transferase 73B1)
- Tic20-IV (translocon at the inner envelope membrane of chloroplasts 20-IV)
- SBT3.3 (Subtilase family protein)
- ABCG40 (pleiotropic drug resistance 12)
- AT5G38710 (Methylenetetrahydrofolate reductase family protein)
- SARD1 (Calmodulin binding protein-like protein)
- PHT1;4 (phosphate transporter 1;4)
- KCS10 (3-ketoacyl-CoA synthase 10)
- AT4G20460 (NAD(P)-binding Rossmann-fold superfamily protein)
- CER2 (HXXXD-type acyl-transferase family protein)
- AT2G12290 (uncharacterized protein)
- PSK4 (phytosulfokine 4 precursor)
- ARGAH2 (Arginase/deacetylase superfamily protein)
- AT5G26220 (ChaC-like family protein)
- AT5G55620 (uncharacterized protein)
- AT3G44590 (60S acidic ribosomal protein family)
- alpha-ADR (alpha-adaptin)
- AT5G18750 (DNAJ heat shock N-terminal domain-containing protein)
- LACS3 (AMP-dependent synthetase and ligase family protein)
- AT1G55210 (Disease resistance-responsive (dirigent-like protein) family protein)
- PAS2 (Protein-tyrosine phosphatase-like, PTPLA)
- GID1B (alpha/beta-Hydrolases superfamily protein)
- AT1G06000 (UDP-Glycosyltransferase superfamily protein)
- COBL5 (COBRA-like protein 5 precursor)
- AT3G47480 (Calcium-binding EF-hand family protein)
- AT5G37740 (Calcium-dependent lipid-binding (CaLB domain) family protein)
- nad4L (NADH dehydrogenase subunit 4L)
- SPX1 (SPX domain-containing protein 1)
- HCD1 (3-hydroxyacyl-CoA dehydratase 1)
- BIP3 (Heat shock protein 70 (Hsp 70) family protein)
- FMO1 (flavin-dependent monooxygenase 1)
- HA2 (H[+]-ATPase 2)
- SRG3 (senescence-related gene 3)
- GRX480 (Thioredoxin superfamily protein)
- RPT2a (regulatory particle AAA-ATPase 2A)
- AT3G51450 (Calcium-dependent phosphotriesterase superfamily protein)
- FAH1
- MYB4 (myb domain protein 4)
- AT3G01720 (peptidyl serine alpha-galactosyltransferase)
- SULTR4;1 (sulfate transporter 4.1)
- DHNAT1 (Thioesterase superfamily protein)
- AT5G17630 (Nucleotide/sugar transporter family protein)
- AT2G30550 (alpha/beta-Hydrolases superfamily protein)
- TRP1
- GBF6 (G-box binding factor 6)
- AT5G47330 (alpha/beta-Hydrolases superfamily protein)
